Drug: Theophylline (USP)
KEGG drug D06103
Also called: Theophylline monohydrate; Accurbron (TN)

Properties
* Formula: C7H8N4O2. H2O
* Exact mass: 198.0753
* Mol weight: 198.18

Efficacy
* Bronchodilator, Phosphodiesterase inhibitor

Pathways of the targets
* Calcium signaling pathway (hsa04020)
* cGMP-PKG signaling pathway (hsa04022)
* cAMP signaling pathway (hsa04024)
* Neuroactive ligand-receptor interaction (hsa04080)
* Vascular smooth muscle contraction (hsa04270)

Metabolism
* Enzyme: CYP1A2

Class
* Respiratory system agent
* DG01616  Xanthine derivative
* DG01609  Xanthine-type bronchodilator
* Metabolizing enzyme substrate
* DG01892  CYP1A2 substrate

Classification
* Anatomical Therapeutic Chemical (ATC) classification > R RESPIRATORY SYSTEM > R03 DRUGS FOR OBSTRUCTIVE AIRWAY DISEASES > R03D OTHER SYSTEMIC DRUGS FOR OBSTRUCTIVE AIRWAY DISEASES > R03DA Xanthines > R03DA04 Theophylline
* Risk category of Japanese OTC drugs > First-class OTC drugs > Inorganic and organic chemicals > Theophylline
* Drug groups > Respiratory system agent > DG01616  Xanthine derivative > DG01609  Xanthine-type bronchodilator > DG01061  Theophylline
* Drug groups > Metabolizing enzyme substrate > DG01892  CYP1A2 substrate > DG01061  Theophylline
* Target-based classification of drugs > G Protein-coupled receptors > Rhodopsin family > Adenosine > ADORA1
* Target-based classification of drugs > G Protein-coupled receptors > Rhodopsin family > Adenosine > ADORA2B
* Target-based classification of drugs > Enzymes > Hydrolases (EC3) > Phosphodiesterases > PDE
* Drug metabolizing enzymes and transporters [br08309.html] > Drug metabolizing enzymes

Comment
* Xanthine derivative
* ATC code: R03DA04
* Chemical structure group: DG01061
* Product (DG01061): D00371<JP/US>

Cross-references
* CAS: 5967-84-0
* PubChem: 47207761
* LigandBox: D06103
* J-GLOBAL: J260.426D
